MNXR131936: angiotensin-converting enzyme 2

Reaction: Apelin-13 + H2O = Gln-Arg-Pro-Arg-Leu-Ser-His-Lys-Gly-Pro-Met-Pro + L-phenylalanine
Not balanced or not checked.
Compounds:
- Apelin-13 (MNXM1105089; sabiorkM:28682)
- H2O (WATER; mnx:WATER), H2O, charge 0, SMILES [H]O[H]
- Gln-Arg-Pro-Arg-Leu-Ser-His-Lys-Gly-Pro-Met-Pro (MNXM167809; sabiorkM:28681)
- L-phenylalanine (MNXM741664; chebi:58095), C9H11NO2, charge 0, SMILES [NH3+][C@@H](CC1=CC=CC=C1)C(=O)[O-]
EC numbers: 3.4.17.23 (angiotensin-converting enzyme 2)

The same reaction in each source database:
- SABIO-RK 13313: H2O + Apelin-13 = L-Phenylalanine + Gln-Arg-Pro-Arg-Leu-Ser-His-Lys-Gly-Pro-Met-Pro
